Pathway: phospholipid metabolism
Organism: Polaromonas sp. (strain JS666 / ATCC BAA-500)

Class: Lipid metabolism

Member: Phosphate acyltransferase, gene plsX (Bpro_3651), UniProt Q126I7, EC 2.3.1.274
  a fatty acyl-[ACP] + phosphate = an acyl phosphate + holo-[ACP] [RHEA:42292]
  Location: Cytoplasm
  Function: Catalyzes the reversible formation of acyl-phosphate (acyl-PO(4)) from acyl-[acyl-carrier-protein] (acyl-ACP). This enzyme utilizes acyl-ACP as fatty acyl donor, but not acyl-CoA.
  Evidence for the pathway: by sequence model
